MNXR202102: reaction in the MetaNetX namespace

Reaction: PMF [side 1] + a 1-O-(1Z-alkenyl)-sn-glycero-3-phosphoethanolamine [side 1] = PMF [side 2] + a 1-O-(1Z-alkenyl)-sn-glycero-3-phosphoethanolamine [side 2]
Mass and charge balanced. Transport between compartments.

The same reaction in each source database:
- Rhea 74455: a 1-O-(1Z-alkenyl)-sn-glycero-3-phosphoethanolamine(out) + H(+)(out) = a 1-O-(1Z-alkenyl)-sn-glycero-3-phosphoethanolamine(in) + H(+)(in)
